Curated chemical-gene interactions, Comparative Toxicogenomics Database
Organism: Mus musculus

Interactions in context:
- IDH2 protein mutant form results in increased abundance of the compound (PMID 27469509)
- Triazines inhibits the reaction [IDH2 protein mutant form results in increased abundance of the compound] (PMID 27469509)
- SLCO1A4 protein affects the abundance of the compound (PMID 21561886)

Compound: N-methylnicotinamide (MeSH C008472)
